# CAB39
Organism: Homo sapiens
Identifier: Q9Y376
Protein name: Calcium-binding protein 39

Regulation collected from pathway and interaction resources:
- STK11 (Serine/threonine-protein kinase STK11) acts on CAB39 [HINT, HPRD, IntAct, Lit-BM-17, PhosphoPoint, SPIKE, Wang; PMID 14676191, 19513107, 19892943, 20562859, 25852190, 26479318, 32707033, 33961781, 34591612, 35271311, 15733851, 25241761, 15561763, 17145710]
- STRADA (STE20-related kinase adapter protein alpha) acts on CAB39 [BioGRID, DIP, HINT, HPRD, IntAct, Lit-BM-17, PhosphoPoint, Wang; PMID 14730349, 19513107, 26479318, 19892943, 21423148, 33961781, 15561763]
- STRADB (STE20-related kinase adapter protein beta) acts on CAB39 [HINT, HPRD, IntAct, Lit-BM-17, PhosphoPoint, SPIKE, Wang; PMID 14676191, 32707033, 33961781, 23414517, 17145710]
- PRKAA1 (5'-AMP-activated protein kinase catalytic subunit alpha-1) acts on CAB39 [HPRD, PhosphoPoint; PMID 8910387]
- AR (Androgen receptor) regulates transcription of CAB39 [HTRIdb; PMID 20610535]
- FOXP3 (Forkhead box protein P3) regulates transcription of CAB39 [HTRIdb; PMID 20554955]
- hsa-miR-451a targets the mRNA of CAB39 [miRTarBase, ncRDeathDB; PMID 20227367, 22179124, 22844503, 27476171, 34048322, 23886157]
- hsa-miR-107 targets the mRNA of CAB39 [miRTarBase; PMID 31919406, 32527986]
- hsa-miR-195-5p targets the mRNA of CAB39 [miRTarBase; PMID 22844503]
- hsa-miR-451b targets the mRNA of CAB39 [ncRDeathDB; PMID 23886157]
- Binding partners, no direction known: STK24 [HINT, HuRI; PMID 24746913]; STK25 [HINT, IntAct; PMID 21423148, 24746913, 33961781]; STK26 [DIP, HINT, IntAct, Lit-BM-17; PMID 23434407, 21423148]

Intercellular roles and location: ecm, extracellular, intracellular